Regulon: AzrR regulon
Organism: Shewanella loihica PV-4
Source: RegPrecise 3
Regulator type: Transcription factor
Regulation mode: repressor
Size: 3 genes in 2 operons
Method: comparative genomics reconstruction; positions are relative to the first gene's start codon
Biological process: Superoxide stress response
Effector: Paraquat
Regulator family: [Other]
Regulator locus tag: Shew_0915
Regulog: AzrR - Shewanellaceae

Regulated operons:
- azrR. Site: CTTTATTTAATTTTGTAAAG at -97 (score 6.6). Genes: azrR (Shew_0915): putative transcriptional regulator of azoreductase, AsnC family.
- azr-SO3586. Site: CTTTACAAAATTAAATAAAG at -63 (score 6.6). Genes: azr (Shew_0914): NADPH-dependent FMN reductase; SO3586 (Shew_0913): Glyoxalase family protein.
